Pathway: lipoprotein biosynthesis (diacylglyceryl transfer)
Organism: Clostridium botulinum (strain Hall / ATCC 3502 / NCTC 13319 / Type A)

Class: Protein modification

Member: Phosphatidylglycerol--prolipoprotein diacylglyceryl transferase, gene lgt (CBO3209), UniProt A5I6T8, EC 2.5.1.145
  L-cysteinyl-[prolipoprotein] + a 1,2-diacyl-sn-glycero-3-phospho-(1'-sn-glycerol) = an S-1,2-diacyl-sn-glyceryl-L-cysteinyl-[prolipoprotein] + sn-glycerol 1-phosphate + H(+) [RHEA:56712]
  Location: Cell membrane; Multi-pass membrane protein
  Evidence for the pathway: by sequence model
